A biosynthetic gene cluster
Organism: Streptomyces calvus (NCBI taxon 67282)
Biosynthetic class: other
Locus: KU881767.1
Annotation: completeness unknown, quality questionable.

Genes, in cluster order
- AMP46603.1: putative oxidoreductase. predicted role: biosynthetic, additional
- nucU (AMP46596.1): NucU. predicted role: transport
- AMP46606.1: hypothetical protein
- AMP46611.1: putative phosphoglycerate mutase. predicted role: biosynthetic, additional
- AMP46592.1: putative transcriptional regulatory protein. predicted role: regulatory
- AMP46614.1: putative aminoglycoside phosphotransferase
- nucR (AMP46598.1): NucR. predicted role: transport
- nucM (AMP46613.1): NucM
- nucG (AMP46597.1): NucG
- nucN (AMP46604.1): NucN
- nucI (AMP46600.1): NucI
- AMP46602.1: putative StrR-like transcriptional regulator
- nucJ (AMP46595.1): NucJ. predicted role: biosynthetic, additional; domains PF04055
- nucK (AMP46601.1): NucK
- nucL (AMP46608.1): NucL. predicted role: biosynthetic, additional
- nucQ (AMP46612.1): NucQ
- nucP (AMP46594.1): NucP. predicted role: biosynthetic, additional
- nucO (AMP46599.1): NucO
- nucV (AMP46610.1): NucV
- AMP46609.1: putative histidine kinase. predicted role: regulatory
- AMP46607.1: putative nucleoside phosphorylase
- AMP46593.1: putative lycopene cyclase
- AMP46605.1: putative glycosyltransferase. predicted role: biosynthetic, additional; domains Glycos_transf_2

References: PMID 26374477

This cluster makes nucleocidin (MIBiG BGC0001387).

Compounds
- nucleocidin: C10H13FN6O6S, 364.0601 Da; SMILES NC1=NC=NC2=C1N=CN2[C@@H]1O[C@](F)(COS(N)(=O)=O)[C@@H](O)[C@H]1O; bioactivity: antibacterial, antiprotozoal; database ids npatlas:NPA011799, pubchem:72299